MNXR152137: beta-glucosidase (methyl-alpha-D-glucoside)

Reaction: D-glucose + methanol = methyl alpha-D-glucopyranoside + H2O
Mass and charge balanced.
EC numbers: 3.2.1.21 (beta-glucosidase)

The same reaction in each source database:
- ModelSEED rxn09978 (beta-glucosidase (methyl-alpha-D-glucoside); BG(MADG)): H2O + alpha-Methyl-D-glucoside = D-Glucose + Methanol
